Kinase: NEK9 (NIMA related kinase 9)
Species: Homo sapiens
Database: PhosphoSitePlus kinase-substrate dataset
Notation: residue and position, then seven residues on each side, with modifiable residues in lower case

Substrates (5):
- MAP1LC3B (microtubule associated protein 1 light chain 3 beta): T50 QLPVLDktkFLVPDH in ATG8 (in vivo and in vitro)
- NEDD1 (NEDD1 gamma-tubulin ring complex targeting factor): S377 EkAGLPRsINTDtLS (in vitro)
- NEK6 (NIMA related kinase 6): S206 sEttAAHsLVGtPyy in Pkinase (in vivo and in vitro)
- NEK7 (NIMA related kinase 7): S195 skttAAHsLVGtPyy in Pkinase (in vitro)
- NEK9 (NIMA related kinase 9): S944 GQQVGMHskGTQTAK (in vivo and in vitro); T210 SEYsMAEtLVGtPYY in Pkinase (in vivo and in vitro)
